Alpha-(1,3)-fucosyltransferase (gene FUT7, UniProt Q11130, HMDBP10701, locus 9q34.3); also called Fuc-TVII, FucT-VII, Fucosyltransferase 7, Fucosyltransferase VII, Galactoside 3-L-fucosyltransferase, Selectin ligand synthase

Organism: Homo sapiens
Type: enzyme
EC: 2.4.1.-
Location: Single-pass type II membrane protein; Golgi apparatus; Golgi stack membrane
General function: Involved in fucosyltransferase activity
Specific function: May catalyze alpha-1,3 glycosidic linkages involved in the expression of sialyl Lewis X antigens.
Domains: Glyco_transf_10 (PF00852)

Reactions
GDP-L-fucose + beta-D-galactosyl-(1->3)-N-acetyl-D-glucosaminyl-R = Guanosine diphosphate + beta-D-galactosyl-(1->3)-(alpha-L-fucosyl-(1->4))-N-acetyl-beta-D-glucosaminyl-R (experimental data)
GDP-L-fucose + Paragloboside = GDP+III3Fuc-nLc4Cer (experimental data; R06025)
GDP-L-fucose + nLc6Cer = GDP+V3Fuc-nLc6Cer (experimental data; R06038)
GDP-L-fucose + nLc8Cer = GDP+ (experimental data; R06039)
GDP-L-fucose + VI2Fuc-nLc6 = GDP+ (experimental data; R06076)
GDP-L-fucose + IV2Fuc-nLc4Cer = GDP+III3,IV2Fuc-nLc4Cer (experimental data; R06095)
GDP-L-fucose+ = GDP+ (experimental data; R06222)
GDP-L-fucose+ = GDP+ (experimental data; R06224)
GDP-L-fucose+ = GDP+ (experimental data; R06227)
GDP-L-fucose + nLc6Cer = GDP+III3Fuc-nLc6Cer (experimental data; R06230)
GDP-L-fucose + Sialyl-3-paragloboside = GDP+IV3NeuAc,III3Fuc-nLc4Cer (experimental data; R06075)
GDP-L-fucose + V3Fuc-nLc6Cer = GDP+V3Fuc,III3Fuc-nLc6Cer (experimental data; R06221)
GDP-L-fucose + alpha-2,3-Neu-N-acetyl-1,4-beta-D-galactosyl-N-acetyl-D-glucosaminyl-R = Guanosine diphosphate + alpha-2,3-Neu-N-acetyl-1,4-beta-D-galactosyl-(alpha-1,3-L-fucosyl)-N-acetyl-D-glucosaminyl-R (experimental data)

Pathways
Glycosphingolipid biosynthesis - lacto and neolacto series (map00601); Other types of O-glycan biosynthesis (map00514); protein glycosylation

Associated metabolites
GDP-L-fucose; Guanosine diphosphate

Gene Ontology
Biological process: leukocyte migration involved in immune response; CD4-positive, CD25-positive, alpha-beta regulatory T cell differentiation; L-fucose catabolic process; protein glycosylation
Cellular component: Golgi cisterna membrane; Golgi apparatus; integral to membrane
Component: membrane; cell part
Function: transferase activity, transferring hexosyl groups; transferase activity; fucosyltransferase activity; catalytic activity; transferase activity, transferring glycosyl groups
Molecular function: alpha-(1->3)-fucosyltransferase activity
Process: metabolic process; macromolecule metabolic process; protein amino acid glycosylation; protein modification process; macromolecule modification

References
PMID 14702039, PMID 15489334, PMID 15164053, PMID 8207002, PMID 8051184, PMID 8182079, PMID 11425803